Source: MiMeDB, the Microbial Metabolites Database

Reactions (main precursor => main product)
Water => Hydrogen Ion; enzyme: Endoplasmic reticulum transmembrane helix translocase; found in 3 microbes, among them Schizosaccharomyces pombe, Saccharomyces cerevisiae; source RHEA

Reaction type: Transfer of ions/molecules across membranes